Caption: Regulation of DRP1 and mitochondrial fission by ERK1/2 signalling. (A) Cycles of fission and fusion help the mitochondrial network to adapt to the changing metabolic needs of the cell and allow the intermixing and spreading of metabolites, enzymes and mitochondrial DNA throughout the entire mitochondrial network. Mitochondrial fission also provides a mechanism for segregating dysfunctional mitochondria that can then be cleared by mitophagy as part of a fusion–fission–mitophagy quality control pathway. ERK1/2 signalling promotes mitochondrial fission. (B) The large GTPase dynamin‐related protein 1 (DRP1) is recruited to sites of mitochondrial constriction where it forms a higher order ring structure that promotes mitotic fission via GTP‐dependent scission. Phosphorylation of DRP1 at Ser616 by CDK1 or CDK5 reverses its sequestration at microtubules, promoting mitochondrial translocation of DRP1 and consequent mitochondrial fission/fragmentation. Recently it has been shown that ERK1/2 also phosphorylates DRP1 at Ser616 to promote mitochondrial fission/fragmentation as part of the metabolic reprograming that underpins RAS‐ or BRAF‐drive tumourigenesis and iPSC reprogramming following expression of the four stemness transcription factors Oct4, Sox2, Klf4 and c‐Myc (OSKM).
Paper: Control of cell death and mitochondrial fission by ERK1/2 MAP kinase signalling. Simon J. Cook, et al. FEBS J. 2017 Dec;284(24):4177-4195. PMC6193418, F4
Pathway figure: Regulation of DRP1 and mitochondrial fission by ERK1/2 signalling
